Pyridoxal 5'-phosphate salvage in Cytophaga hutchinsonii (strain ATCC 33406 / DSM 1761 / CIP 103989 / NBRC 15051 / NCIMB 9469 / D465)

Class: Cofactor metabolism

Sub-pathway: pyridoxal 5'-phosphate from pyridoxamine 5'-phosphate
Step 1 of 1: Pyridoxine/pyridoxamine 5'-phosphate oxidase, gene pdxH (CHU_1775), UniProt Q11U72, EC 1.4.3.5
  pyridoxamine 5'-phosphate + O2 + H2O = pyridoxal 5'-phosphate + H2O2 + NH4(+) [RHEA:15817]
  pyridoxine 5'-phosphate + O2 = pyridoxal 5'-phosphate + H2O2 [RHEA:15149]
  Cofactors: FMN
  Evidence for the pathway: by sequence model

Sub-pathway: pyridoxal 5'-phosphate from pyridoxine 5'-phosphate
Step 1 of 1: Pyridoxine/pyridoxamine 5'-phosphate oxidase, gene pdxH (CHU_1775), UniProt Q11U72, EC 1.4.3.5
  pyridoxamine 5'-phosphate + O2 + H2O = pyridoxal 5'-phosphate + H2O2 + NH4(+) [RHEA:15817]
  pyridoxine 5'-phosphate + O2 = pyridoxal 5'-phosphate + H2O2 [RHEA:15149]
  Cofactors: FMN
  Evidence for the pathway: by sequence model
